probable permease of ABC transporter (PA2327)

Organism: Pseudomonas aeruginosa PAO1
Location: Cytoplasmic Membrane
General function: transport

Gene Ontology
Component: membrane
Process: transport